MNXR134201: Nitrogenous compounds,NADH:oxygen oxidoreductase (3-hydroxylating,

Reaction: NADH (MNXM10) + nitrogen molecular entity (MNXM64746) + O2 (MNXM735438) = NH4(+) (MNXM729302) + Carboxylic acid (MNXM739620) + NAD(+) (MNXM8)
Not balanced or not checked.
Compounds:
- NADH (MNXM10; chebi:57945), C21H27N7O14P2, charge -2, SMILES NC(=O)C1=CN([C@@H]2O[C@H](COP(=O)([O-])OP(=O)([O-])OC[C@H]3O[C@@H](N4C=NC5=C4N=CN=C5N)[C@H](O)[C@@H]3O)[C@@H](O)[C@H]2O)C=CC1
- nitrogen molecular entity (MNXM64746; chebi:51143)
- O2 (MNXM735438; chebi:15379), O2, charge 0, SMILES O=O
- NH4(+) (MNXM729302; chebi:28938), H4N, charge 1, SMILES [H][N+]([H])([H])[H]
- Carboxylic acid (MNXM739620; seedM:cpd00049), CHO2*, charge 0, SMILES [*]C(=O)O[H]
- NAD(+) (MNXM8; chebi:57540), C21H26N7O14P2, charge -1, SMILES NC(=O)C1=CC=C[N+]([C@@H]2O[C@H](COP(=O)([O-])OP(=O)([O-])OC[C@H]3O[C@@H](N4C=NC5=C4N=CN=C5N)[C@H](O)[C@@H]3O)[C@@H](O)[C@H]2O)=C1
EC numbers: 1.14.13.35 (anthranilate 3-monooxygenase (deaminating))

The same reaction in each source database:
- ModelSEED rxn00110 (Nitrogenous compounds,NADH:oxygen oxidoreductase (3-hydroxylating,; deaminating)): NADH + O2 + Nitrogenous compounds = NAD + NH3 + Carboxylic acid
